Relations of Homo sapiens SPATC1 in Comparative Toxicogenomics Database, through Pathway Commons

SPATC1 is affected by Resveratrol [PMID 23557933]; benzo[a]pyrene [PMID 27901495]; valproic acid [PMID 29154799].